Ortholog: Fe-S cluster assembly ATP-binding protein
KEGG ortholog K09013
Symbol: sufC

Functional classification:
- KEGG Orthology (KO) > Brite Hierarchies > Protein families: signaling and cellular processes > Transporters
- Transporters > ABC transporters, prokaryotic type > ABC-2 type and other transporters > Orphan ABC ATPase

Genes in model organisms:
- Arabidopsis thaliana (thale cress): NAP7
- Escherichia coli K-12 MG1655: sufC
- Bacillus subtilis subsp. subtilis 168: sufC
- Oryza sativa japonica (Japanese rice): 4332739
- Mycobacterium tuberculosis H37Rv: Rv1463
- Synechocystis sp. PCC 6803: ycf16

Cross-references:
- COG: COG0396

References:
- Xu XM and Moller SG. AtNAP7 is a plastidic SufC-like ATP-binding cassette/ATPase essential for Arabidopsis embryogenesis. Proc Natl Acad Sci U S A 101:9143-8 (2004) doi:10.1073/pnas.0400799101
- Nachin L et al. SufC: an unorthodox cytoplasmic ABC/ATPase required for [Fe-S] biogenesis under oxidative stress. EMBO J 22:427-37 (2003) doi:10.1093/emboj/cdg061
